FAM98A: innate immunity interactions
Curated in InnateDB. Organism: Homo sapiens.

- BMI1 interacts with FAM98A (physical association). coimmunoprecipitation, epithelial cell, prostate gland, PMID 24457600